Reaction: S-adenosyl-L-methionine:cyclo(L-Trp-L-Phe) N-methyltransferase
KEGG reaction R12414

## Equation
Cyclo(L-Trp-L-Phe) + S-Adenosyl-L-methionine <=> N-Methyl-cyclo(L-Trp-L-Phe) + S-Adenosyl-L-homocysteine

## Compounds
* S-Adenosyl-L-methionine (C00019, C15H22N6O5S)
* S-Adenosyl-L-homocysteine (C00021, C14H20N6O5S)
* Cyclo(L-Trp-L-Phe) (C22142, C20H19N3O2)
* N-Methyl-cyclo(L-Trp-L-Phe) (C22143, C21H21N3O2)

## Pathways
* Biosynthesis of various other secondary metabolites (map00997)
* Metabolic pathways (map01100)
* Biosynthesis of secondary metabolites (map01110)

## Modules
* Ditryptophenaline biosynthesis, tryptophan + phenylalanine => ditryptophenaline (M00891)

## Enzymes
* (EC 2.1.1.-)

## Orthologs
* ditryptophenaline biosynthesis N-methyltransferase (DTPB, K23647)
